NFKB1, RELA Complex with phosphate

Organism: Homo sapiens
Cofactors: Phosphate 

Regulation
NFKB1, RELA Complex activates (+) NFKB1, RELA Complex with phosphate
NFKB1, RELA Complex with phosphate activates (+) NFKB1, RELA, Ub Complex with phosphate

Subunits
Transcription factor p65 (RELA, UniProt Q04206). NF-kappa-B is a pleiotropic transcription factor present in almost all cell types and is the endpoint of a series of signal transduction events that are initiated by a vast array of stimuli related to many biological processes such as inflammation, immunity, differentiation, cell growth, tumorigenesis and apoptosis. NF-kappa-B is a homo- or heterodimeric complex formed by the Rel-like domain-containing proteins RELA/p65, RELB, NFKB1/p105, NFKB1/p50, REL and NFKB2/p52 and the heterodimeric p65-p50 complex appears to be most abundant one. The dimers bind at kappa-B sites in the DNA of their target genes and the individual dimers have distinct preferences for different kappa-B sites that they can bind with distinguishable affinity and specificity. Different dimer combinations act as transcriptional activators or repressors, respectively. NF-kappa-B is controlled by various mechanisms of post-translational modification and subcellular compartmentalization as well as by interactions with other cofactors or corepressors. NF-kappa-B complexes are held in the cytoplasm in an inactive state complexed with members of the NF-kappa-B inhibitor (I-kappa-B) family. In a conventional activation pathway, I-kappa-B is phosphorylated by I-kappa-B kinases (IKKs) in response to different activators, subsequently degraded thus liberating the active NF-kappa-B complex which translocates to the nucleus. NF-kappa-B heterodimeric p65-p50 and p65-c-Rel complexes are transcriptional activators. The NF-kappa-B p65-p65 complex appears to be involved in invasin-mediated activation of IL-8 expression. The inhibitory effect of I-kappa-B upon NF-kappa-B the cytoplasm is exerted primarily through the interaction with p65. p65 shows a weak DNA-binding site which could contribute directly to DNA binding in the NF-kappa-B complex. Associates with chromatin at the NF-kappa-B promoter region via association with DDX1. Essential for cytokine gene expression in T-cells (PubMed:15790681).
Nuclear factor NF-kappa-B p105 subunit (NFKB1, UniProt P19838). NF-kappa-B is a pleiotropic transcription factor present in almost all cell types and is the endpoint of a series of signal transduction events that are initiated by a vast array of stimuli related to many biological processes such as inflammation, immunity, differentiation, cell growth, tumorigenesis and apoptosis. NF-kappa-B is a homo- or heterodimeric complex formed by the Rel-like domain-containing proteins RELA/p65, RELB, NFKB1/p105, NFKB1/p50, REL and NFKB2/p52 and the heterodimeric p65-p50 complex appears to be most abundant one. The dimers bind at kappa-B sites in the DNA of their target genes and the individual dimers have distinct preferences for different kappa-B sites that they can bind with distinguishable affinity and specificity. Different dimer combinations act as transcriptional activators or repressors, respectively. NF-kappa-B is controlled by various mechanisms of post-translational modification and subcellular compartmentalization as well as by interactions with other cofactors or corepressors. NF-kappa-B complexes are held in the cytoplasm in an inactive state complexed with members of the NF-kappa-B inhibitor (I-kappa-B) family. In a conventional activation pathway, I-kappa-B is phosphorylated by I-kappa-B kinases (IKKs) in response to different activators, subsequently degraded thus liberating the active NF-kappa-B complex which translocates to the nucleus. NF-kappa-B heterodimeric p65-p50 and RelB-p50 complexes are transcriptional activators. The NF-kappa-B p50-p50 homodimer is a transcriptional repressor, but can act as a transcriptional activator when associated with BCL3. NFKB1 appears to have dual functions such as cytoplasmic retention of attached NF-kappa-B proteins by p105 and generation of p50 by a cotranslational processing. The proteasome-mediated process ensures the production of both p50 and p105 and preserves their independent function, although processing of NFKB1/p105 also appears to occur post-translationally. p50 binds to the kappa-B consensus sequence 5'-GGRNNYYCC-3', located in the enhancer region of genes involved in immune response and acute phase reactions. In a complex with MAP3K8, NFKB1/p105 represses MAP3K8-induced MAPK signaling; active MAP3K8 is released by proteasome-dependent degradation of NFKB1/p105.